# The Occludin (Occludin) Family (TC 9.B.41)

Transporter Classification Database family. Class 9: Incompletely Characterized Transport Systems; subclass 9.B: Putative transport proteins. Superfamily: Tetraspan Junctional Complex Protein or MARVEL (4JC) Superfamily. 6 transport systems.

9.B.41.1.1  Occludin (with residues 70-220 comprising a MARVEL domain, and residues 430-520 comprising an Occludin_ELL domain.
  Example: Occludin of Homo sapiens (Q16625) [Mammals]
  Protein: OCLN (Q16625) - Occludin - Homo sapiens (Human) - 5 TMS - Membrane / Multi-pass membrane protein
  Structures: 1WPA, 1XAW, 3G7C
  PMIDs: 8601611, 9175707, 19054851, 15372022, 15489334, 17525332, 18318008, 19017651, 19332538, 20727516
  Pfam: PF01284, PF07303

9.B.41.1.2  Occludin-like protein
  Example: Occludin-like protein of Oreochromis niloticus (Tilopia nilotica) (I3JWG5) [Cichlid fish]
  Protein: zgc:154006 (I3JWG5) - Uncharacterized protein - Oreochromis niloticus (Nile tilapia) - 5 TMS

9.B.41.1.3  Chicken occludin. May play a role in the formation and regulation of the tight junction (TJ) paracellular permeability barrier. Interacts with ZO-1 (Jin et al., 2008).
  Example: Occludin of Gallus gallus (chicken) [Animals]
  Protein: OCLN (Q91049) - Occludin - Gallus gallus (Chicken) - 5 TMS - Membrane / Multi-pass membrane protein

9.B.41.1.4  Putative occludin of 483 aas.
  Example: Occludin of Takifugu rubripes (Japanese pufferfish) (Fugu rubripes) [Animals]
  Protein: H2SME2 - Uncharacterized protein - Takifugu rubripes (Japanese pufferfish) - 6 TMS

9.B.41.2.1  MARVEL domain-containing protein 2, tricellulin, of 558 aas and 4 TMSs. Plays a role in the formation of tight junctions in epithelial barriers. The separation of the endolymphatic and perilymphatic spaces of the organ of Corti from one another by epithelial barriers is required for normal hearing (Riazuddin et al. 2006). Tricellulin forms tight junctions and is a junctional redox regulator (Cording et al. 2015).
  Example: Tricellulin of Homo sapiens
  Protein: MARVELD2 (Q8N4S9) - MARVEL domain-containing protein 2 - Homo sapiens (Human) - 4 TMS - Cell membrane / Multi-pass membrane protein
  Structures: 5N7H, 5N7I, 5N7K

9.B.41.2.2  Uncharacterized occludin homologue
  Example: UP of Meleagris gallopavo (Common turkey)
  Protein: H9H2J6 - Uncharacterized protein - Meleagris gallopavo (Common turkey) - 4 TMS